MIR302B (Homo sapiens): relations recorded in Comparative Toxicogenomics Database

MIR302B is affected by 17beta-estradiol [PMID 22950660]; 4'-epidoxorubicin [PMID 23845851]; Lithium [PMID 21878650]; Resveratrol [PMID 22016468]; Silver [PMID 24974767]; TDZD-8 [PMID 21878650]; Zinc deficiency [PMID 27506416]; all-trans-retinoic acid [PMID 23903816]; bisphenol F [PMID 33476716]; cadmium atom [PMID 27506416]; ethanol [PMID 21878650, 23378141, 28986285]; methylmercury chloride [PMID 23903816]; progesterone [PMID 22950660]; sodium dodecyl sulfate [PMID 31734321].